Regulator: TAF1
Type: protein
Organism: Homo sapiens
Identifier: P21675
Protein name: Transcription initiation factor TFIID subunit 1

Targets:
TAF1 is a component of TFIID (complex). PMID 27096372
TAF1 up-regulates the activity of GTF2A1 by phosphorylation at Ser316, Ser280, Ser281. PMID 11278496
TAF1 up-regulates GTF2A1 by phosphorylation at Ser321. PMID 11278496
TAF1 down-regulates TP53 by phosphorylation at Thr55. PMID 15053879